Regulon: YqfL regulon
Species: Bacillus subtilis 168
Database: DBTBS 4.1
Positions: relative to the transcription start

Repressed targets (2):
Operon ccpN-yqfL
  - ccpN, negative regulator of gluconeogenesis: Servant P, et al. (2005): RG DB OV
  - yqfL
